PDR11 (SGD:S000001275)
Organism: Saccharomyces cerevisiae S288C
Type: Gene Ontology causal activity model

Annotated activities:
- PDR11 acts in sterol import [genetic interaction: PMID 12077145]
Other statements:
- PDR11 (located in cell periphery) [high throughput direct assay: PMID 26928762]